ACSM2B, acyl-CoA synthetase medium-chain family member 2B (Macaca mulatta)

Lipid-related gene in the LIPID MAPS Proteome Database (LMP013722). Gene ID 696244.

Alternate names: acyl-CoA synthetase medium-chain family member 2B;
Map Location: chromosome:20